11 reactions in ModelSEED biochemistry, ordered through shared intermediates.

1. rxn17196 | TPNH-ferredoxin reductase | NADP + H+ + 2 Reduced-ferredoxins <=> NADPH + 2 Oxidized-ferredoxins | EC 1.18.1.2
2. rxn19908 | bidirectional hydrogenase | H2 + Oxidized-ferredoxins <=> 2 H+ + Reduced-ferredoxins | EC 1.12.7.2
3. rxn42904 | unnamed reaction | Oxidized-Plastocyanins [inside] + Reduced-ferredoxins [outside] <=> hn [inside] + Oxidized-ferredoxins [outside] + Plastocyanin-Reduced [inside] | EC 1.97.1.12
4. rxn20632 | H2O:plastoquinone reductase (light-dependent) | 2 H2O + 2 Plastoquinone A + 4 hn <=> O2 + 2 Plastoquinol-9 | EC 1.10.3.9
5. rxn20595 | plastoquinol-plastocyanin reductase | Plastoquinol-9 + 2 Oxidized-Plastocyanins <=> 2 H+ + Plastoquinone A + 2 Plastocyanin-Reduced | EC 1.10.9.1, 1.10.99.1
6. rxn22764 | NAD(P)H dehydrogenase (plastoquinone) | H+ + Plastoquinone A + NADH-P-OR-NOP <=> Plastoquinol-9 + NAD-P-OR-NOP | EC 1.6.5.2
7. rxn46370 | unnamed reaction | O2 [inside] + 4 H+ [inside] + 2 Plastoquinol-9 [inside] <=> 2 H2O [inside] + 4 H+ [outside] + 2 Plastoquinone A [inside] + hn [inside] | EC 1.10.3.9
8. rxn36824 | quinone reductase | NADPH + H+ + Plastoquinone A <=> NADP + Plastoquinol-9 | EC 1.6.5.2
9. rxn47815 | unnamed reaction | 2 H+ [outside] + Plastoquinol-9 [inside] + 2 Oxidized-Plastocyanins [inside] <=> 4 H+ [inside] + Plastoquinone A [inside] + 2 Plastocyanin-Reduced [inside] | EC 7.1.1.f
10. rxn36825 | quinone reductase | NADH + H+ + Plastoquinone A <=> NAD + Plastoquinol-9 | EC 1.6.5.2
11. rxn45849 | unnamed reaction | H2 + 2 Oxidized-ferredoxins <=> 2 H+ + 2 Reduced-ferredoxins | EC 1.12.7.2

Name of this MetaCyc pathway: superpathway of photosynthetic hydrogen production
Classes: Hydrogen Production; Generation of Precursor Metabolite and Energy
Contains: hydrogen production III; hydrogen production VIII; photosynthesis light reactions